# JENSEN_NONE/BGH-COL_UP

Organism: Arabidopsis thaliana
Source: PlantGSEA

Up-regulated by NONE vs BGH col (Table 2 PubmedID:18694460)

atAF1 is a member of a largely uncharacterized plant-specific gene family encoding NAC transcription factors, and is induced in response to various abiotic and biotic stimuli in Arabidopsis thaliana. Previously, we showed that a mutant allele of atAF1 compromises penetration resistance in Arabidopsis with respect to the non-host biotrophic pathogen Blumeria graminis f. sp. hordei (Bgh). In this study, we have used genome-wide transcript profiling to characterize signalling perturbations in ataf1 plants following Bgh inoculation. Comparative transcriptomic analyses identified an over-representation of abscisic acid (ABA)-responsive genes, including the ABA biosynthesis gene AAO3, which is significantly induced in ataf1 plants compared to wild-type plants following inoculation with Bgh. Additionally, we show that Bgh inoculation results in decreased endogenous ABA levels in an atAF1-dependent manner, and that the ABA biosynthetic mutant aao3 showed increased penetration resistance to Bgh compared to wild-type plants. Furthermore, we show that ataf1 plants show ABA-hyposensitive phenotypes during seedling development and germination. Our Data support a negative correlation between ABA levels and penetration resistance, and identify atAF1 as a new stimuli-dependent attenuator of ABA signalling for the mediation of efficient penetration resistance in Arabidopsis upon Bgh attack

Genes (279):
AAT, AAT1, ABCC10, ABCG18, ABCG34, ABCG40, ABCI20, ACBP1, ADT6, AGK2, AK-LYS1, ANT1, APR1, APR2, APR3, ASP3, AT1G03220, AT1G03250, AT1G03495, AT1G09200, AT1G10580, AT1G10585, AT1G14810, AT1G15790, AT1G16220,
AT1G21070, AT1G25390, AT1G28390, AT1G49050, AT1G50140, AT1G62045, AT1G62420, AT1G63220, AT1G66620, AT1G67250, AT1G67520, AT1G67570, AT1G72060, AT1G77670, AT2G07707, AT2G20480, AT2G23300, AT2G26190, AT2G27360, AT2G28600, AT2G30540, AT2G35480, AT2G36950, AT2G37580, AT2G38870,
AT2G40435, AT2G41730, AT2G42080, AT2G43580, AT2G44310, AT2G47880, AT3G01410, AT3G02340, AT3G04000, AT3G06700, AT3G09480, AT3G09720, AT3G12510, AT3G16330, AT3G17120, AT3G23390, AT3G24150, AT3G26470, AT3G44450, AT3G44830, AT3G48140, AT3G50520, AT3G51090, AT3G51620, AT3G52390,
AT3G53650, AT3G53890, AT3G57020, AT3G59840, AT3G62810, AT4G02940, AT4G10810, AT4G11120, AT4G14090, AT4G14230, AT4G15120, AT4G15620, AT4G15940, AT4G17260, AT4G18250, AT4G19400, AT4G22960, AT4G24340, AT4G24350, AT4G24830, AT4G26060, AT4G26950, AT4G27570, AT4G28330, AT4G29700,
AT4G30460, AT4G33540, AT4G34950, AT4G38710, AT5G02430, AT5G02590, AT5G03490, AT5G04160, AT5G10740, AT5G10830, AT5G11000, AT5G12190, AT5G13360, AT5G16450, AT5G17280, AT5G18790, AT5G19440, AT5G20080, AT5G27760, AT5G40460, AT5G41670, AT5G43140, AT5G43260, AT5G44380, AT5G46560,
AT5G49760, AT5G57290, AT5G57410, AT5G57950, AT5G60280, AT5G61570, AT5G64230, AT5G65660, AT5G66250, AT5G66440, ATCSLA15, ATSK12, ATTPPA, BAG1, BETA-OHASE 2, BGLU11, BT4, BUB3.1, CAD5, CBSX5, CCOAMT, CCR4, CIPK3, CLH1, CLS,
CLT3, COX17, Cpn60beta2, CXE17, CYP79B2, CYP81F4, CYP98A3, D2HGDH, DAR5, DIN11, DR4, ECT9, EDA36, EDA9, EIF2 ALPHA, eIFiso4G2, EMB2771, ENO1, EXPA10, FAH1, FAO3, FD3, FQR1, FRS10, FUT4,
FZF, G6PD2, GBF6, GIP2, GLT1, GR1, GSH2, GSTU1, GSTU13, GTR2, HB23, HSP60, HTB4, IMD2, iPGAM1, IWS1, JAL22, JR1, KINESIN-13A, KUP10, KUP6, LCR67, LHW, LSP1, LYM2,
MAP2A, MGP1, MTO1, MYB4R1, NAC032, NAK, NF-YA4, NIT4, NodGS, NRPC1, NSP3, OCT5, OMR1, OPR2, ORC6, PAA1, PAO2, PAP17, PBB2, PD1, PDLP1, PHOS34, PHT1;4, PMEPCRA, POP2,
PSS1, PTR6, PUM5, PUMP1, QS, RABA4B, RABG3d, RAD54, RBP45A, RCD1, RFNR1, RFNR2, RGXT2, RHD2, RPL3B, RR12, RSR4, RUB1, SAP7, SCP2, SEC14, SEC5B, SERAT2;1, SERAT2;2, SERK2,
SIR, SK11, SKIP3, SPX2, SQE6, ST2B, SULTR4;1, SWEET17, TAP46, TBL38, TDT, TOM22-V, TRA2, TRM15, TSBtype2, Tudor2, UBP21, UDG4, UGT71C3, UGT73B4, UGT75B1, UGT76E11, UGT84A3, UGT85A3, UKL2,
UPP, VHA-E3, WRKY23, ZIFL1

Authors: Liming Lai and Xijin Ge
Collection: Literature
